Reaction: alpha-D-mannose 1-phosphate (MNXM1106057) + beta-D-glucose (MNXM1364060) = beta-D-mannosyl-(1->4)-D-glucose (MNXM16324) + phosphate (MNXM9)
Mass and charge balanced.
Compounds:
- alpha-D-mannose 1-phosphate (MNXM1106057; chebi:58409), C6H11O9P, charge -2, SMILES O=P([O-])([O-])O[C@H]1O[C@H](CO)[C@@H](O)[C@H](O)[C@@H]1O
- beta-D-glucose (MNXM1364060; chebi:15903), C6H12O6, charge 0, SMILES OC[C@H]1O[C@@H](O)[C@H](O)[C@@H](O)[C@@H]1O
- beta-D-mannosyl-(1->4)-D-glucose (MNXM16324; chebi:64351), C12H22O11, charge 0, SMILES OC[C@H]1O[C@@H](O[C@H]2[C@H](O)[C@@H](O)C(O)O[C@@H]2CO)[C@@H](O)[C@@H](O)[C@@H]1O
- phosphate (MNXM9; chebi:43474), HO4P, charge -2, SMILES [H]OP(=O)([O-])[O-]

The same reaction in each source database:
- ModelSEED: Phosphate + 4-O-beta-D-Mannopyranosyl-D-glucopyranose = beta-D-Glucose + D-Mannose1-phosphate

Names: 4-O-beta-D-mannopyranosyl-D-glucopyranose:phosphate alpha-D-mannosyltransferase; R09943; 4-O-beta-D-mannosyl-D-glucose phosphorylase
EC numbers: 2.4.1.281 (4-O-beta-D-mannosyl-D-glucose phosphorylase)
Source identifiers: ModelSEED rxn16787
MetaNetX MNXR173882
